Phosphatidylethanolamine biosynthesis in Francisella tularensis subsp. tularensis (strain FSC 198)

Class: Phospholipid metabolism

Sub-pathway: phosphatidylethanolamine from CDP-diacylglycerol
Step 2 of 2: Phosphatidylserine decarboxylase proenzyme, gene psd (FTF0384c), UniProt Q14J65, EC 4.1.1.65
  a 1,2-diacyl-sn-glycero-3-phospho-L-serine + H(+) = a 1,2-diacyl-sn-glycero-3-phosphoethanolamine + CO2 [RHEA:20828]
  Cofactors: pyruvate
  Location: Cell membrane; Peripheral membrane protein
  Function: Catalyzes the formation of phosphatidylethanolamine (PtdEtn) from phosphatidylserine (PtdSer).
  Evidence for the pathway: by sequence model
